vinylidene chloride
Mus musculus, Comparative Toxicogenomics Database, MeSH C029297

Vinylidene chloride results in decreased expression of mRNA:
- Aadat, Aass, Abat, Abca13, Abhd3, Acaa1b, Acad11, Acad9, Acat1, Acer2, Aco1, Acot11, Acot4, Acsf3, Acsl1, Acsm1, Acsm2, Acss1, Actr10, Acy1, Acy3, Acyp2, Adamts15, Adcy1, Add3, Adgra3, Adgrf5, Adgrl1, Adgrl4, Adhfe1, Adra2b, Afmid, Agpat3, Agps, Agtr1a, Aifm3, Airn, Ak1, Ak4, Ak7, Akr1d1, Alb, Aldh1l1, Aldh4a1, Aldh6a1, Aldh8a1, Amacr, Angpt1, Ank2, Ank3, Ankrd6, Aoah, Ap1m2, Apoa2, Apoh, Apom, Apoo, Aqp1, Aqp11, Aqp2, Aqp3, Aqp4, Aqp6, Arfgef3, Arhgef28, Arsb, Asb15, Asl, Aspa, Aspg, Atg10, Atl1, Atp2b2, Atp4a, Atp6v0a4, Atp6v0d2, Atp6v1b1, Atp6v1c2, Atrnl1, Atxn1, Auh, Avpr1a, Avpr2, B3galt5, Bach2, Bcat2, Bckdha, Bckdhb, Bcl11b, Bcl7a, Bdh1, Bdh2, Bdnf, Bend5, Bex1, Bex3, Bex4, Bhmt2, Bmpr1b, Bphl, Bpnt1, C1qtnf4, C8a, Cachd1, Cacnb4, Cadm4, Cadps2, Calb1, Calcb, Calcr, Ca14, Ca4, Ca5a, Ca8, Casd1, Casr, Cavin2, Cbx6, Ccdc6, Cckar, Ccl28, Ccser1, Cda, Cdkl1, Cdkn1c, Cdo1, Cds1, Cep126, Cfi, Cflar, Chrna4, Chst11, Chst15, Chst9, Clcn6, Clcnka, Clcnkb, Cldn10, Cldn16, Cldn8, Clec1a, Clic3, Clip4, Clmn, Clstn1, Clybl, Cmah, Cndp1, Cntn1, Coasy (PMID 26682919)
- Col19a1, Col27a1, Col4a3, Col4a4, Coq3, Coq8a, Corin, Cox7a1, Cpne4, Cpt1b, Cpt2, Crot, Cryl1, Csad, Csrp2, Cth, Ctnnal1, Cubn, Cyfip2, Cyp2d26, Cyp2j5, Cyp2j9, Cyp4a31, Cyp51, Cyp7b1, Cyyr1, Dbt, Dcaf12l1, Dcbld2, Dclk3, Dcxr, Ddn, Decr1, Defb1, Dgcr2, Dgkg, Dhdh, Dhfr, Dhrs3, Dhtkd1, Dio1, Dixdc1, Dkk2, Dlc1, Dld, Dleu2, Dleu7, Dmgdh, Dmrt2, Dmtn, Dnaja1, Dnaja4, Dnajc12, Dnajc19, Dnajc28, Dnajc6, Dnase1, Dnase2a, Dock8, Dpep1, Dpp4, Dpys, Dusp9, Eaf2, Ebf1, Echdc2, Efhd1, Efna5, Egf, Egfl6, Ehd3, Ehf, Ehhadh, Elf5, Elovl2, Elovl7, Emb, Eng, Enpp1, Epb41l3, Epb41l4b, Epcam, Epha4, Erc2, Errfi1, Esd, Esr1, Esrrb, Esrrg, Etfb, Etv1, Evc, Exph5, F13b, Fabp3, Fabp7, Fads2, Fah, Fahd2a, Fam107a, Fam13c, Fam20c, Far1, Fbln5, Fbln7, Fbp1, Fbxo21, Fbxo36, Fbxo7, Fcamr, Fcgrt, Fgd5, Fgf1, Fgf9, Fgfbp1, Fgfr1, Fggy, Fitm1, Fkbp1b, Flt1, Flvcr2, Fmo1, Fmo2, Fmo4, Fn3k, Foxd1, Foxi1, Foxn3, Foxq1, Fpgs, Frem1, Frem2, Fry, Ftcd, Fut9, Fxyd2, Fzd1, G6pc1, Gabarapl1, Gadd45g, Gal3st1, Galc, Galnt11, Galnt14, Galnt18, Galt, Gas2, Gata2, Gata3, Gatb (PMID 26682919)
- Gatm, Gcat, Gcdh, Gclm, Gcnt1, Gcsh, Gfra1, Ggact, Ggct, Ghr, Gigyf2, Gjb2, Gk, Gldc, Gls, Glul, Glyat, Glyctk, Gmpr, Gna14, Gnai1, Gnmt, Gpc4, Gphn, Gpm6a, Gpr135, Gpr137b, Gpr160, Gpx6, Grhl2, Grhpr, Grk3, Gstm1, Gstz1, Gtf2h2, Guca2b, Gulp1, Gys2, H1f2, H2ac20, Haao, Hao2, Hdc, Hdgfl3, Hecw2, Hepacam2, Hgd, Hibadh, Hibch, Hlf, Hmgcl, Hmgcs1, Hmx2, Hoxd10, Hoxd8, Hoxd9, Hpgd, Hpn, Hs3st3b1, Hs6st2, Hsd11b2, Hsd3b1, Hsd3b3, Hykk, Id4, Idi1, Ifit1, Igfbp1, Igfbp4, Ikzf2, Il11ra1, Il17re, Ildr1, Inpp5b, Ipcef1, Iqsec2, Irx1, Irx2, Itga8, Itgb8, Itih5, Itpr2, Ivd, Jam3, Kank1, Kap, Kbtbd11, Kcnc2, Kcne1, Kcnj1, Kcnj10, Kcnj16, Kcnk1, Kcnq1, Kdm1b, Kdr, Keg1, Khk, Kidins220, Kif12, Kitl, Kl, Klf12, Klf9, Klkb1, Kmo, Krt7, Kyat3, L1cam, L2hgdh, Lactb2, Ldb2, Ldhb, Lgr4, Lifr, Limch1, Lin7a, Lman2l, Lmo4, Lnx1, Lpar3, Lpl, Lrat, Lrp2, Lrpap1, Lrrc19, Lrrk2, Lrrn1, Lurap1l, Lypla1, Lzts3, Macrod1, Mal, Mal2, Map2, Mbl1, Mbl2, Mccc2, Mcf2l, Mcoln3, Me1, Me3, Mecom, Mecr, Med14, Megf9, Meis2, Mep1a, Mep1b, Mertk (PMID 26682919)
- Met, Mfap3l, Mfsd2a, Slc60a2c, Slc67a2, Mgat3, Miox, Mmachc, Mmd, Mmut, Mn1, Mob3b, Mocs2, Mpv17l, Mrps6, Msra, Msrb2, Mtcl1, Mthfd1, Mtor, Mttp, Mvd, Mycbp, Myl9, Myom2, Nap1l5, Napsa, Nat2, Nbea, Ncoa1, Ndn, Ndrg2, Ndufaf4, Ndufs4, Ndufs5, Nebl, Nectin3, Nepn, Neu2, Nfia, Nfix, Nfyc, Ngef, Ninl, Nipal2, Nmnat1, Nnt, Nphs1, Nphs2, Npnt, Npr2, Npr3, Nrp1, Nsd1, Ntn4, Nubpl, Nudt11, Nudt12, Nxpe3, Osbpl1a, Osbpl6, Osbpl9, Ovol1, Oxct1, Oxgr1, P3h2, Pafah2, Papola, Papss1, Papss2, Paqr9, Patj, Pbld1, Pcbd1, Pcbd2, Pcca, Pck1, Pclo, Pde1a, Pde4d, Pde7b, Pde9a, Pdgfra, Pdilt, Pdk2, Pdk3, Pdzk1, Pdzk1ip1, Pecr, Peli2, Pex10, Pgam2, Pgpep1, Phactr1, Pigh, Pigr, Pik3r3, Pink1, Plagl1, Plau, Plcl1, Plekhb1, Plekhg3, Plet1, Plod2, Plxnb1, Pnkd, Podxl, Polr3e, Pou3f3, Ppa2, Plpp1, Ppara, Ppargc1a, Ppic, Ppil6, Ppp1r16b, Ppp1r1a, Ppp1r9a, Ppp2r2b, Prdm16, Prickle1, Prkaa2, Prkcz, Prkd1, Prlr, Proc, Prom1, Prom2, Prss8, Prxl2b, Pter, Ptges, Ptgfr, Ptgr2, Pth1r, Ptpn13, Ptprb, Ptpro, Pvalb, Pxmp2, Pygl, Qdpr, Rab11fip4, Rab3ip, Rab40b, Rab6b, Ralgps2, Ranbp3l, Rap1gap (PMID 26682919)
- Rarb, Rars2, Rasgrf2, Rasgrp1, Rcan2, Rdh14, Rdh16, Reck, Reps2, Retsat, Rgl1, Rhbg, Rhcg, Rida, Rilp, Rnf152, Rnf186, Ror1, S100g, Sbspon, Scn4b, Scnn1a, Scnn1b, Scnn1g, Scp2, Scube3, Sdha, Sec14l3, Sec62, Sectm1b, Selenbp1, Sema3e, Sema3g, Septin4, SERPINA1, Serpinc1, Sfrp1, Sfxn1, Sfxn2, Sfxn5, Sgcb, Sgk2, Sh3bgrl2, Sh3yl1, Shh, Shmt1, Shmt2, Sim1, Sim2, Sipa1l1, Sirt3, Six4, Slc10a2, Slc12a1, Slc12a3, Slc13a1, Slc13a3, Slc14a2, Slc15a2, Slc16a2, Slc16a5, Slc16a7, Slc16a9, Slc17a1, Slc17a3, Slc18a1, Slc1a1, Slc22a1, Slc22a12, Slc67a1, Slc22a2, Slc22a23, Slc22a4, Slc22a5, Slc22a6, Slc22a7, Slc22a8, Slc23a1, Slc25a10, Slc25a13, Slc25a15, Slc25a51, Slc26a1, Slc26a4, Slc26a7, Slc2a12, Slc2a13, Slc2a4, Slc34a1, Slc34a3, Slc35f1, Slc38a3, Slc38a4, Slc39a8, Slc3a1, Slc44a4, Slc46a3, Slc4a9, Slc51b, Slc5a12, Slc5a2, Slc5a3, Slc6a15, Slc6a18, Slc6a19, Slc6a20b, Slc7a12, Slc7a13, Slc7a7, Slc7a8, Slc8a1, Slc9a2, Slc9a3, Slc9a8, Slco1a6, Slco4a1, Slco4c1, Slit2, Slitrk6, Sms, Snhg11, Snx29, Sod2, Sod3, Sost, Sostdc1, Sox17, Spats2l, Srr, Ssbp3, St8sia1, Stard8, Stk32b, Stk39, Sugct, Sult1d1, Suox, Susd3, Sycn, Syn3, Sypl2, Syt17, Tacstd2, Tbc1d10a, Tbcel, Tbx2, Tbx3, Tcea3, Tcf21, Tek (PMID 26682919)
- Tet2, Tfap2b, Tfpi2, Timp3, Tinag, Tle2, Tln1, Tln2, Tm2d2, Tm4sf1, Tmem116, Tmem117, Tmem139, Tmem204, Tmem213, Tmem26, Tmem45b, Tmem52b, Tmprss2, Tmtc1, Tnfaip8, Tnfrsf21, Tnfsf10, Tnk1, Tns1, Tpd52l1, Tpk1, Tpmt, Tppp, Tprkb, Trabd2b, Trp53bp2, Trpc1, Tspan1, Tspan12, Tspan2, Tspyl4, Tspyl5, Ttc8, Ubiad1, Ubxn2a, Ubxn2b, Uck2, Umod, Unc45b, Upb1, Upp2, Uqcr10, Uqcrb, Uqcrfs1, Uroc1, Veph1, Vnn1, Vpreb1a, Vps53, Vstm2a, Vwa2, Wnt5a, Wwp1, Zswim5 (PMID 26682919)

Vinylidene chloride results in increased expression of mRNA:
- Abca1, Abl2, Actn3, Adam10, Adamts1, Adamts2, Adamtsl4, Add2, Adgre1, Adgrg2, Afp, Agfg1, Ahnak, Ahnak2, Aif1, Akap12, Aldh18a1, Aldh1a1, Aldh1b1, Aldh1l2, Alms1, Alox5ap, Ammecr1, Angptl2, Ankrd1, Anln, Anxa1, Anxa2, Anxa3, Anxa5, Anxa9, Aox1, Ap1s2, Apaf1, Apobec1, Apobr, Apoc1, Apoc2, Apoe, Aprt, Aqp8, Areg, Arfgap3, Arhgap11a, Arl4c, Arrb2, Arsa, Asah1, Asns, Aspm, Asrgl1, Atad2, Atad5, Atf3, Atf5, Atp6v0a1, Atp7a, Aurka, Aurkb, Axl, B2m, Bace1, Bace2, Bak1, Basp1, Bbc3, Bcl2a1a, Bcl2l11, Bcl3, Birc5, Bmp1, Bora, Brca1, Bst2, Btg1, Btg2, Bub1, C1qa, C1qb, C1qc, C1ra, C2, C3, C3ar1, C5ar1, Cadm1, Camk1, Camk2d, Capg, Ca13, Card14, Carhsp1, Casp1, Casp12, Casp4, Cbfb, Cbr3, Ccdc167, Ccl6, Ccl9, Ccna2, Ccnb2, Ccr1, Cd14, Cd151, Cd300a, Cd300lf, Cd44, Cd48, Cd52, Cd53, Cd68, Cd72, Cd74, Cd83, Cd84, Cd99, Cdc25b, Cdc6, Cdc7, Cdca3, Cdca5, Cdca7, Cdca8, Cdhr5, Cdk1, Cdkn1a, Cdkn3, Cdsn, Cdt1, Cebpb, Celf1, Cenpa, Cenpe, Cenpf, Cenpi, Cenpk, Cenpp, Cep170, Cep192, Cep55, Cep83, Cerk, Ces2g, Chaf1b, Chek1, Chrdl2, Cip2a, Ckap2, Cks1b (PMID 26682919)
- Clcf1, Cldn1, Clec4d, Clec4n, Clec5a, Clec7a, Clic1, Clic6, Clspn, Col3a1, Col4a1, Coro1a, Cp, Cpd, Cpeb1, Cpn1, Creb3l3, Creg1, Crip1, Cry1, Csf1, Csf2rb, Cspg4, Cstb, Ctsb, Ctsc, Ctss, Ctsz, Cttnbp2nl, Cxcl11, Cxcl16, Cybb, Cybrd1, Cyp4f18, Cyrib, Cyth4, Dapk2, Dapp1, Dbf4, Dck, Ddias, Ddit3, Dennd2a, Dennd4a, Depdc1a, Dlgap4, Dnajb13, Dnase1l1, Dock10, Donson, Dpysl3, Dscc1, Dse, Dtl, Dtx4, Dyrk3, E2f8, Ect2, Eda2r, Efemp1, Eif4ebp1, Eif5a2, Eif6, Emilin2, Emp3, Enc1, Eno2, Entpd2, Entpd7, Ephx1, Eps8l3, Ero1a, Esco2, Espl1, Ezh2, F3, Fam111a, Fat1, Fblim1, Fbln2, Fcer1g, Fcgr1, Fcgr2b, Fen1, Fermt3, Fgd6, Fgf7, Fgr, Fhdc1, Fignl1, Fkbp11, Flna, Flot1, Fn1, Fosl2, Foxm1, Fyb1, Gab3, Gadd45a, Galnt12, Gba1, Gch1, Gda, Gdap2, Gdf15, Gdpd1, Gins1, Gins2, Gla, Glb1, Gnl3, Golm1, Gpihbp1, Gpnmb, Gpr34, Gpr65, Gpt, Grn, Gsdmd, Gsta3, Gusb, H2-L, Hck, Hexa, Hgsnat, Hjurp, Hk2, Hmmr, Hp, Hpgds, Hpse, Hspb1, Hvcn1, Ier2, Ier5, Ifi202b, Ifi30, Ifit2, Ifnar2, Ifngr1, Igdcc4, Igf1, Igf2bp2, Igsf23, Igsf6, Ikbip, Ikbke, Il1rn, Incenp, Inhbb (PMID 26682919)
- Ints6, Iqgap3, Irf7, Isg20, Itga5, Itgam, Itgax, Itgb2, Itgb3, Itih3, Itpr3, Jade3, Jpt1, Junb, Kank2, Kcne3, Kcnh8, Kcnip4, Kif11, Kif18a, Kif20a, Kif22, KIF4A, Klf10, Klf4, Klf6, Klf7, Knl1, Knstrn, Kntc1, Kpnb1, Kras, Krt20, Lair1, Lamc1, Laptm5, Large1, Lbp, Lcn2, Lcp2, Lgals1, Lgals3, Lgals3bp, Lgi2, Lif, Lig1, Litaf, Lmna, Lpar2, Lpcat2, Lrig1, Lrp1, Lrrc39, Lrrfip1, Ltbp3, Lxn, Ly6e, Ly86, Lyst, Mad2l1, Maff, Maoa, Maob, Map1b, Map3k8, Map4, Map4k4, Mark1, Masp1, Mcm2, Mcm3, Mcm4, Mcm5, Med7, Melk, Mex3d, Mfge8, Mgst2, Mical1, Micall2, Mid1ip1, Mis18bp1, Mki67, Mlph, Mpeg1, Mre11a, Mrtfb, Ms4a6c, Ms4a6d, Ms4a7, Msn, Mthfd1l, Mthfd2, Muc13, Mvp, Mybl1, Mybpc2, Myc, Myh9, Myo1f, Myo7a, Myo7b, Myof, Nav3, Ncapd2, Ncapg2, Ncf1, Ncf4, Ndnf, Nedd4, Nek3, Nek6, Nfkbie, Nfkbiz, Niban1, Nid2, Nlrc3, Nlrp10, Nnmt, Nop56, Npc1, Npdc1, Nr1i2, Nrm, Nuf2, Nupr1, Nusap1, Oasl2, Optn, Ormdl3, Otulinl, Oxr1, P2rx4, P2rx7, P2ry12, P2ry6, Pafah1b3, Pald1, Pbk, Pcdha11, Pclaf, Pcna, Pde7a, Pdlim1, Pdlim7, Pea15a, Pfkfb3, Pfkfb4, Pfkp, Phlda1 (PMID 26682919)
- Phlda3, Phtf2, Pi4k2b, Pir, Pklr, Pla2g7, Plac8, Plce1, Plch1, Pld1, Pld4, Plec, Plek, Plekho1, Plin2, Plin3, Plk2, Plk4, Plp2, Plpp5, Plxna1, Pmaip1, Pola1, Pold4, Pole, Pon3, Postn, Pparg, Ppfibp1, Ppip5k2, Pprc1, Prc1, Prkcb, Prkg2, Prr13, Prr5l, Prtn3, Psd3, Psmb10, Psmb8, Psmd8, Pspc1, Psrc1, Ptbp3, Ptgds, Ptgfrn, Ptgr1, Ptpre, Pvt1, Pycard, Pycr1, Rab31, Rab32, Racgap1, Rad51, Rad51b, Ralb, Ramp1, Rap2b, Raph1, Rarres2, Rasa3, Rbl1, Rbm3, Rcn1, Reep6, Relb, Rfc4, Rgs10, Rgs19, Rgs4, Rhoc, Rhou, Rnd3, Rnf157, Rnh1, Rpl22l1, Rprd2, Rras, Rras2, Rrm1, Rrm2, Runx1, Runx3, S100a11, S100a13, S100a6, Saa1, Sacs, Samd4, Sema3b, Sema3c, Septin8, SERPINA3, Serpinb6a, Serpine1, Serpinf1, Sesn3, Sgo1, Sgo2a, Sh3bgrl3, Sh3bp2, Sh3glb1, Sh3pxd2b, Shcbp1, Sipa1l2, Sirpa, Ska1, Sla, Slc11a1, Slc12a4, Slc16a6, Slc20a1, Slc22a15, Slc25a24, Slc39a6, Slc4a7, Slc52a3, Slc5a1, Slc66a3, Slc7a1, Slc7a5, Smc2, Smc4, Smox, Smpdl3b, Snhg5, Snx10, Snx5, Soat1, Socs3, Sox9, Sparc, Spcs3, Spdl1, Spsb1, Sspn, St3gal1, St3gal2, St3gal5, St6galnac4, Stambpl1, Steap1, Steap4, Stk17b, Stom, Stx11, Sulf2, Sult1b1, Suv39h1 (PMID 26682919)
- Syce2, Synj2, Tacc3, Tank, Taok3, Tbc1d1, Tbc1d31, Tcaf1, Tcf19, Tchhl1, Tchp, Tes, Tfr2, Tgfb2, Tgfbi, Tgif1, Tgm2, Thy1, Timp1, Timp2, Tk1, Tlr2, Tm4sf5, Tmbim1, Tmed3, Tmem123, Tmem158, Tmem181a, Tmem43, Tmpo, Tnfaip3, Tnfrsf12a, Tnfrsf1b, Tnfsf13, Tnik, Tnip1, Top2a, Topbp1, Tpm4, Tpx2, Trem2, Trib3, Trim35, Trip13, Tsc22d1, Ttk, Tuba1b, Tubb4a, Tubb6, Twf2, Tyrobp, Ube2c, Ube2t, Ucp2, Ugcg, Uhrf1, Unc5b, Unc5cl, Ung, Vasp, Vat1, Vcl, Vim, Vopp1, Vsir, Wdhd1, Wee1, Wfdc17, Xdh, Ybx3, Ypel2, Ywhah, Zc3hav1, Zcchc2, Zdhhc2, Zdhhc20, Zfand4, Zfhx4, Zfp239, Zfp53, Zmat3, Zwilch, Zwint, Zxdc (PMID 26682919)

Vinylidene chloride results in increased expression of protein:
- Cyp2e1, Trp53 (PMID 26682919)
- Il13, Il5 (PMID 16879906)
- Il6, Tnf (PMID 9574806)
- Ifng (PMID 12505375)

Vinylidene chloride results in decreased expression of protein:
- Ifng, Il13, Il5 (PMID 16879906)

Vinylidene chloride results in decreased activity of protein:
- Cyp1a1 (PMID 3697828)

Interactions in context:
- CYP2E1 protein results in increased metabolism of vinylidene chloride (PMID 11356946, 15319346)
- CYP2F2 protein results in increased metabolism of vinylidene chloride (PMID 15319346)

Effects on cell and tissue processes:
- vinylidene chloride results in increased cellular response to DNA damage stimulus, in Kidney (PMID 26682919)
